GDP-L-fucose biosynthesis via de novo pathway in Sinorhizobium fredii (strain NBRC 101917 / NGR234)

Class: Nucleotide-sugar biosynthesis

Sub-pathway: GDP-L-fucose from GDP-alpha-D-mannose
Step 1 of 2: GDP-mannose 4,6-dehydratase, gene gmd (NGR_a00410), UniProt P55354, EC 4.2.1.47
  GDP-alpha-D-mannose = GDP-4-dehydro-alpha-D-rhamnose + H2O [RHEA:23820]
  Cofactors: NADP(+)
Step 2 of 2: GDP-L-fucose synthase, gene fcl (NGR_a00420), UniProt P55353, EC 1.1.1.271
  GDP-beta-L-fucose + NADP(+) = GDP-4-dehydro-alpha-D-rhamnose + NADPH + H(+) [RHEA:18885]
  Evidence for the pathway: by sequence model
